MNXR184999: CC-preferring endodeoxyribonuclease

Reaction: a double stranded DNA containing the motif CC + H2O = 5-phosphooligonucleotides
Not balanced or not checked.
EC numbers: 3.1.21.6 (CC-preferring endodeoxyribonuclease)

The same reaction in each source database:
- ModelSEED rxn43160: H2O + Double-Stranded-DNA-with-5-CC-3s = 5-phosphooligonucleotides
